hsa-miR-324-3p
Homo sapiens, miRTarBase

Content: experimentally tested microRNA to target interactions; genes are those of the organism named

Repressed targets with strong evidence (8):
- GPX4 (glutathione peroxidase 4): Luciferase reporter assay, Western blotting, qRT-PCR, Immunoprecipitaion (IP), Flow cytometry (site GGUGGGGCAGA); PMID 38947389
- WNT2B (Wnt family member 2B): Luciferase reporter assay (site GCGGGAGCCCCGAGGGGCGGA, CGGG芒鈥犫橝ATT); qRT-PCR, Western blot; PMID 23583221, 28053597
- WNT9B (Wnt family member 9B): Luciferase reporter assay; PMID 19478946
- DVL2 (dishevelled segment polarity protein 2): Luciferase reporter assay; PMID 19478946
- DACT1 (dishevelled binding antagonist of beta catenin 1): Luciferase reporter assay, Western blotting, qRT-PCR; PMID 32760225
- TRIM27 (tripartite motif containing 27): Western blotting, qRT-PCR, Immunohistochemistry (IHC), Immunofluorescence (site AUCAAGGGGCAGC//AGGCUGGGGCAGA); PMID 34632544
- BCL2L1 (BCL2 like 1): Luciferase reporter assay, Microarray, qRT-PCR, Western blot; PMID 27245778
- CREBBP (CREB binding lysine acetyltransferase): Luciferase reporter assay; PMID 19478946

Weak evidence from CLASH, PMID 23622248 (204):
SUPT5H, HDHD5, RPL4, MAST4, MPRIP, TRAK1, CD151, SETDB1, CSNK1A1, RPS8, GNAS, RACK1, EIF3B, PSMD2, TRIM65, DERL2, MKNK2, KDM2B, NOL12, ATP5IF1, H2AC14, UBC, MAT2A, KDM5C, SON,
POGZ, PRRC2C, KLHDC2, RBM26, EEF1A1, SLC2A1, MCM4, IAH1, STK16, FEN1, KDELR2, SF3B3, DCLRE1C, SAE1, RPL10A, PKN3, RPLP0, RFC1, ANKRD27, CDIP1, ZMIZ2, SLC25A39, HNRNPA0, ZSWIM6, ATXN2L,
PUM1, U2AF2, CCND2, VARS1, NOLC1, SACM1L, CCT6A, RAD23A, UNC45B, RAB7A, IMPDH2, ODC1, ARHGAP17, EIF3M, VOPP1, TACC3, POLR2C, ITCH, CAPZB, TJP1, HSPA9, CXXC1, PSAP, ARID1A, SCYL1,
TMX4, SBF1, AP2A1, RPLP1, SAP18, FKBP9, PPIE, HSPA1B, PRRC2B, AGFG2, ATP5F1B, VPS4A, ZNF432, RAB11FIP1, FBXL2, FASN, COX7A2L, PNMA2, PLEKHB2, ACACA, RPL10, CTNND1, IFT38, HUWE1, UBE2Z,
NFATC3, TAPBP, MED25, UBE3B, ACOT7, PTPN14, APRT, H1-2, STX16, TCTN1, BAHD1, MAGI1, MED24, EBP, DDOST, GTF2H2, CCNF, TNIP1, HSP90AA1, VPS18, GAPDH, CIZ1, MYH9, RPS5, TTLL12,
FUBP1, CACNA1I, DLST, RUVBL2, FAXC, TNKS, MYO6, MED15, PKM, SLC25A1, SYNJ2, ALDOA, RPL31, AMD1, APOLD1, ID4, TOMM40, EBI3, ACLY, HERC1, ZNF23, SLC1A5, PTP4A1, SPRY1, STAT5B,
JADE1, SRRM2, NSRP1, MSH6, CXXC5, RBM10, DAZAP2, PRKAR1A, HSPA8, RAB18, TUBB, MCUB, TUBG1, HEXIM1, DLX2, PTBP3, RPS3, PITPNM2, COX7C, NHP2, ACTN4, RPL35A, ARHGAP26, SRF, NFE2L1,
NEK9, SIX1, APPL1, EIF4A3, H2BC12, PPP1R10, FXR2, EEF2, DDX18, HMGA1, CDK5RAP2, POU2F1, FADS2, SMS, DUS2, PLEKHG2, WDR46, ST3GAL2, PPFIA1, IQGAP1, TMED9, ANXA11, PRKCSH, XRCC6, FOXRED1,
MCRS1, ARRDC4, PIKFYVE, NUDCD3

Weak evidence from HITS-CLIP, PMID 19536157 (26):
- COL14A1 (collagen type XIV alpha 1 chain)
- RAB11B (RAB11B, member RAS oncogene family)
- FADS1 (fatty acid desaturase 1)
- FAM107A (family with sequence similarity 107 member A)
- SLC22A12 (solute carrier family 22 member 12)
- NTN1 (netrin 1)
- ITPR2 (inositol 1,4,5-trisphosphate receptor type 2)
- GGA1 (golgi associated, gamma adaptin ear containing, ARF binding protein 1)
- TGFA (transforming growth factor alpha)
- GDF11 (growth differentiation factor 11)
- SEC24B (SEC24 homolog B, COPII component)
- PEX16 (peroxisomal biogenesis factor 16)
- CABP4 (calcium binding protein 4)
- CHD4 (chromodomain helicase DNA binding protein 4)
- CAMKV (CaM kinase like vesicle associated)
- ZDHHC8 (zDHHC palmitoyltransferase 8)
- TMEM184A (transmembrane protein 184A)
- KLHL11 (kelch like family member 11)
- SAPCD2 (suppressor APC domain containing 2)
- WDR33 (WD repeat domain 33)
- INSIG1 (insulin induced gene 1)
- CCNQ (cyclin Q)
- MFSD6 (major facilitator superfamily domain containing 6)
- LRRC20 (leucine rich repeat containing 20)
- MEF2D (myocyte enhancer factor 2D)
- PTGS1 (prostaglandin-endoperoxide synthase 1)

Weak evidence from HITS-CLIP, PMID 21572407 (1):
NACC2

Weak evidence from HITS-CLIP, PMID 22927820 (1):
- STAC2 (SH3 and cysteine rich domain 2)

Weak evidence from HITS-CLIP, PMID 23313552 (17):
- PTPN4 (protein tyrosine phosphatase non-receptor type 4)
- CPS1 (carbamoyl-phosphate synthase 1)
- KIAA0930 (KIAA0930)
- ENAH (ENAH actin regulator)
- HMGB1 (high mobility group box 1)
- WWC1 (WW and C2 domain containing 1)
- SLC39A1 (solute carrier family 39 member 1)
- SETD1A (SET domain containing 1A, histone lysine methyltransferase)
- MRPL37 (mitochondrial ribosomal protein L37)
- MBD1 (methyl-CpG binding domain protein 1)
- SPEM1 (spermatid maturation 1)
- PI4K2B (phosphatidylinositol 4-kinase type 2 beta)
- HPSE (heparanase)
- MSH3 (mutS homolog 3)
- MDGA1 (MAM domain containing glycosylphosphatidylinositol anchor 1)
- MYO1F (myosin IF)
- SANBR (SANT and BTB domain regulator of CSR)

Weak evidence from HITS-CLIP, PMID 23706177 (1):
SHH

Weak evidence from HITS-CLIP, PMID 23824327 (43):
PIGM, SLC16A9, GINM1, HM13, MGAT5, MFSD2A, ATXN1, SUGT1, MON1B, C1orf220, MGLL, KCNK10, NUP62, KREMEN1, WDR53, CCN6, NIPAL1, GRAP2, PLCE1, SRCAP, AGMAT, GTF2H2C, LRRD1, ISG20L2, SPN,
USP49, VDAC2, GPR45, PIGG, SEC23B, TIPE1, EIF2B2, IRGQ, LNPK, NDUFV3, HAUS2, HSPA4L, GTPBP10, AAK1, PDRG1, PGK1, RANGAP1, DNASE2

Weak evidence from HITS-CLIP, PMID 28735896 (1):
CEACAM19

Weak evidence from PAR-CLIP, PMID 20371350 (1):
GHITM

Weak evidence from PAR-CLIP, PMID 21572407 (2):
- G3BP2 (G3BP stress granule assembly factor 2)
- YTHDC1 (YTH N6-methyladenosine RNA binding protein C1)

Weak evidence from PAR-CLIP, PMID 22012620 (6):
ZBTB46, SMPDL3B, ZNF649, PABPN1L, NHLRC4, TRPC5

Weak evidence from PAR-CLIP, PMID 22100165 (1):
FBXO48

Weak evidence from PAR-CLIP, PMID 22291592 (1):
STK40

Weak evidence from PAR-CLIP, PMID 23446348 (4):
- KMT2D (lysine methyltransferase 2D)
- MAP3K20 (mitogen-activated protein kinase kinase kinase 20)
- STX17 (syntaxin 17)
- ZNF783 (zinc finger protein 783)

Weak evidence from PAR-CLIP, PMID 23592263 (7):
GSE1, LRFN1, HIC1, IGFBP5, EFNA1, VAV3, BSCL2

Weak evidence from PAR-CLIP, PMID 23708386 (1):
TOGARAM2

Weak evidence from PAR-CLIP, PMID 24398324 (1):
CCDC71L

Weak evidence from PAR-CLIP, PMID 26701625 (8):
- FBRS (fibrosin)
- NFIC (nuclear factor I C)
- UBALD2 (UBA like domain containing 2)
- GRB2 (growth factor receptor bound protein 2)
- SZRD1 (SUZ RNA binding domain containing 1)
- MEX3D (mex-3 RNA binding family member D)
- MAP4 (microtubule associated protein 4)
- GET3 (guided entry of tail-anchored proteins factor 3, ATPase)

Weak evidence from PAR-CLIP, PMID 27292025 (3):
CENPI, EMC10, KDM6B

Weak evidence from qRT-PCR, PMID 24367666 (4):
- HLA-F (major histocompatibility complex, class I, F)
- ICAM1 (intercellular adhesion molecule 1)
- MYC (MYC proto-oncogene, bHLH transcription factor)
- TGFB1 (transforming growth factor beta 1)
